One subsystem of iMM904, a genome-scale metabolic model of Saccharomyces cerevisiae S288C: 33 reactions and 25 genes.

1. GUANIDINOBUTANAMIDE-NH3-RXN, EC 3.5.1.4
   4 Guanidinobutanamide + H2O => 4 Guanidinobutanoate + Ammonium  (cytosol)
   Genes: HER2 or AMD2

2. Carbamoyl-phosphate synthase (glutamine-hydrolysing), EC 6.3.5.5
   2 ATP + L-Glutamine + H2O + Bicarbonate => 2 ADP + Carbamoyl phosphate + L-Glutamate + 2 H+ + Phosphate  (cytosol)
   Genes: (CPA2 and CPA1) or URA2

3. Ornithine carbamoyltransferase, EC 2.1.3.3
   Carbamoyl phosphate + Ornithine => L-Citrulline + H+ + Phosphate  (cytosol)
   Genes: ARG3

4. Argininosuccinate synthase, EC 6.3.4.5
   L-Aspartate + ATP + L-Citrulline <=> AMP + N(omega)-(L-Arginino)succinate + H+ + Diphosphate  (cytosol)
   Genes: ARG1

5. Argininosuccinate lyase, EC 4.3.2.1
   N(omega)-(L-Arginino)succinate <=> L-Arginine + Fumarate  (cytosol)
   Genes: ARG4

6. Arginase, EC 3.5.3.1
   L-Arginine + H2O => Ornithine + Urea  (cytosol)
   Genes: CAR1

7. Ornithine Decarboxylase, EC 4.1.1.17
   H+ + Ornithine => CO2 + Putrescine  (cytosol)
   Genes: SPE1

8. Spermidine synthase, EC 2.5.1.16
   S-Adenosylmethioninamine + Putrescine => 5-Methylthioadenosine + H+ + Spermidine  (cytosol)
   Genes: SPE3

9. Deoxyhypusine synthase  cytosolicmitochondrial
   H2O [cytosol] + Ubiquinone 6 [mitochondria] + Spermidine [cytosol] => 1 3 Diaminopropane [cytosol] + 4-Aminobutanal [cytosol] + Ubiquinol 6 [mitochondria]
   Genes: DYS1

10. Spermine synthase, EC 2.5.1.22, 2.5.1.16
   S-Adenosylmethioninamine + Spermidine => 5-Methylthioadenosine + H+ + Spermine  (cytosol)
   Genes: SPE4

11. Ornithine transaminase, EC 2.6.1.13
   2-Oxoglutarate + Ornithine => L-Glutamate 5-semialdehyde + L-Glutamate  (cytosol)
   Genes: CAR2

12. L-glutamate 5-semialdehyde dehydratase (spontaneous)
   L-Glutamate 5-semialdehyde <=> 1-Pyrroline-5-carboxylate + H2O + H+  (cytosol)

13. Pyrroline-5-carboxylate reductase, EC 1.5.1.2
   1-Pyrroline-5-carboxylate + 2 H+ + Nicotinamide adenine dinucleotide phosphate - reduced => Nicotinamide adenine dinucleotide phosphate + L-Proline  (cytosol)
   Genes: PRO3

14. Glutamate 5-kinase, EC 2.7.2.11
   ATP + L-Glutamate => ADP + L-Glutamate 5-phosphate  (cytosol)
   Genes: PRO1

15. Glutamate-5-semialdehyde dehydrogenase, EC 1.2.1.41
   L-Glutamate 5-phosphate + H+ + Nicotinamide adenine dinucleotide phosphate - reduced => L-Glutamate 5-semialdehyde + Nicotinamide adenine dinucleotide phosphate + Phosphate  (cytosol)
   Genes: PRO2

16. Glutamate 5 semialdehyde dehydrogenase, EC 1.2.1.41
   L-Glutamate 5-phosphate + H+ + Nicotinamide adenine dinucleotide - reduced => L-Glutamate 5-semialdehyde + Nicotinamide adenine dinucleotide + Phosphate  (cytosol)
   Genes: PRO2

17. L erythro 4 Hydroxyglutamate2 oxoglutarate aminotransferase, EC 2.6.1.23
   2-Oxoglutarate + L erythro 4 Hydroxyglutamate => 4 Hydroxy 2 oxoglutarate + L-Glutamate  (cytosol)
   Genes: AAT2

18. L erythro 4 Hydroxyglutamate2 oxoglutarate aminotransferase  peroxisomal, EC 2.6.1.23
   2-Oxoglutarate + L erythro 4 Hydroxyglutamate => 4 Hydroxy 2 oxoglutarate + L-Glutamate  (peroxisome/glyoxysome)
   Genes: AAT2

19. L glutamate 5 semialdehyde dehydratase  reversible  mitochondrial
   L-Glutamate 5-semialdehyde <=> 1-Pyrroline-5-carboxylate + H2O + H+  (mitochondria)

20. L hydroxyproline reductase  NAD, EC 1.5.1.2, 1.5.1.12
   L 1 Pyrroline 3 hydroxy 5 carboxylate + 2 H+ + Nicotinamide adenine dinucleotide - reduced => Trans 4 Hydroxy L proline + Nicotinamide adenine dinucleotide  (cytosol)
   Genes: PRO3

21. L hydroxyproline reductase  NADP, EC 1.5.1.2, 1.5.1.12
   L 1 Pyrroline 3 hydroxy 5 carboxylate + 2 H+ + Nicotinamide adenine dinucleotide phosphate - reduced => Trans 4 Hydroxy L proline + Nicotinamide adenine dinucleotide phosphate  (cytosol)
   Genes: PRO3

22. L hydroxyproline dehydrogenase  NAD   mitochondrial, EC 1.5.1.2, 1.5.1.12
   Trans 4 Hydroxy L proline + Nicotinamide adenine dinucleotide => L 1 Pyrroline 3 hydroxy 5 carboxylate + 2 H+ + Nicotinamide adenine dinucleotide - reduced  (mitochondria)
   Genes: PUT2

23. L 1 pyrroline 3 hydroxy 5 carboxylate dehydrogenase, EC 1.5.1.12, 1.2.1.88
   L 1 Pyrroline 3 hydroxy 5 carboxylate + 2 H2O + Nicotinamide adenine dinucleotide => L erythro 4 Hydroxyglutamate + H+ + Nicotinamide adenine dinucleotide - reduced  (mitochondria)
   Genes: PUT2

24. L 4 hydroxyglutamate semialdehyde dehydrogenase  mitochondrial, EC 1.2.1.88
   L 4 Hydroxyglutamate semialdehyde + H2O + Nicotinamide adenine dinucleotide <=> L erythro 4 Hydroxyglutamate + 2 H+ + Nicotinamide adenine dinucleotide - reduced  (mitochondria)
   Genes: PUT2

25. L erythro 4 Hydroxyglutamate2 oxoglutarate aminotransferase  mitochondrial, EC 2.6.1.23
   2-Oxoglutarate + L erythro 4 Hydroxyglutamate => 4 Hydroxy 2 oxoglutarate + L-Glutamate  (mitochondria)
   Genes: AAT1

26. N acteylglutamate synthase  mitochondrial, EC 2.3.1.1
   Acetyl-CoA + L-Glutamate => N-Acetyl-L-glutamate + Coenzyme A + H+  (mitochondria)
   Genes: ARG7 or ARG2

27. Acetylglutamate kinase  mitochondrial, EC 2.7.2.8
   N-Acetyl-L-glutamate + ATP => N-Acetyl-L-glutamyl 5-phosphate + ADP  (mitochondria)
   Genes: ARG56

28. N acetyl g glutamyl phosphate reductase  irreversible  mitochondrial, EC 1.2.1.38
   N-Acetyl-L-glutamyl 5-phosphate + H+ + Nicotinamide adenine dinucleotide phosphate - reduced => N-Acetyl-L-glutamate 5-semialdehyde + Nicotinamide adenine dinucleotide phosphate + Phosphate  (mitochondria)
   Genes: ARG56

29. Acteylornithine transaminase  irreversible  mitochondrial, EC 2.6.1.11
   N-Acetyl-L-glutamate 5-semialdehyde + L-Glutamate => N2-Acetyl-L-ornithine + 2-Oxoglutarate  (mitochondria)
   Genes: ARG8

30. Ornithine transacetylase  irreversible  mitochondrial, EC 2.3.1.35
   N2-Acetyl-L-ornithine + L-Glutamate => N-Acetyl-L-glutamate + Ornithine  (mitochondria)
   Genes: ARG7

31. L 1 Pyrroline 3 hydroxy 5 carboxylate spontaneous conversion to L 4 Hydroxyglutamate semialdehyde  mitochondrial
   L 1 Pyrroline 3 hydroxy 5 carboxylate + H2O + H+ <=> L 4 Hydroxyglutamate semialdehyde  (mitochondria)

32. L hydroxyproline dehydrogenase  NADP   mitochondrial, EC 1.5.1.2, 1.5.1.12
   Trans 4 Hydroxy L proline + Nicotinamide adenine dinucleotide phosphate => L 1 Pyrroline 3 hydroxy 5 carboxylate + 2 H+ + Nicotinamide adenine dinucleotide phosphate - reduced  (mitochondria)
   Genes: PUT2

33. Proline oxidase  NAD   mitochondrial, EC 1.5.1.2, 1.5.99.8
   Nicotinamide adenine dinucleotide + L-Proline => 1-Pyrroline-5-carboxylate + 2 H+ + Nicotinamide adenine dinucleotide - reduced  (mitochondria)
   Genes: PUT1

Subsystem: Arginine and Proline Metabolism